Pathway figure: Citrate cycle pathway and reductive carboxylation pathway leading to fumaric acid accumulation (adapted from Kenealy et al
Paper: Fumaric acid production by fermentation. Carol A. Roa Engel, et al. Appl Microbiol Biotechnol. 2008 Mar;78(3):379-389. PMC2243254, F3

Caption: Citrate cycle pathway and reductive carboxylation pathway leading to fumaric acid accumulation (adapted from Kenealy et al. ). The ratio between the two pathways is not 1:1 as suggested by this figure
